Pathway: tricarboxylic acid cycle
Organism: Campylobacter hominis (strain ATCC BAA-381 / DSM 21671 / CCUG 45161 / LMG 19568 / NCTC 13146 / CH001A)

Class: Carbohydrate metabolism

Sub-pathway: succinate from succinyl-CoA (ligase route)
Step 1 of 1: Succinate--CoA ligase [ADP-forming] subunit beta, gene sucC (CHAB381_1137), UniProt A7I2F2, EC 6.2.1.5
  succinyl-CoA + ADP + phosphate => succinate + ATP + CoA [RHEA:17661]
  succinyl-CoA + GDP + phosphate => GTP + succinate + CoA [RHEA:22120]
  Cofactors: Mg(2+)
  Evidence for the pathway: by sequence model
